EWSR1 (EWS RNA binding protein 1)
Homo sapiens, CollecTRI2

Regulator class: transcription cofactor
Content: signed links from curated resources and from text mining of abstracts (ExTRI2); counts in brackets are statements of an increase or a decrease

Activated targets (81):
- PAPPA (pappalysin 1): ExTRI2 (4 up, 0 down); PMID 29321818
- FGF10 (fibroblast growth factor 10): NTNU Curated (4 up, 0 down); PMID 25109552
- NTRK3 (neurotrophic receptor tyrosine kinase 3): ExTRI2 (2 up, 0 down); PMID 33229458
- DKK2 (dickkopf Wnt signaling pathway inhibitor 2): ExTRI2 (5 up, 0 down); PMID 19247449, 25936378
- EGR1 (early growth response 1): ExTRI2; PMID 10999739
- KRT15 (keratin 15): ExTRI2; PMID 10616204
- CD99 (CD99 molecule (Xg blood group)): ExTRI2; PMID 18212050
- ESRRB (estrogen related receptor beta): ExTRI2; PMID 34841430
- SLC1A5 (solute carrier family 1 member 5): ExTRI2; PMID 29873416
- STEAP1 (STEAP family member 1): ExTRI2 (2 up, 0 down); PMID 34073779
- LMNA (lamin A/C): ExTRI2; PMID 17415412
- PRKCB (protein kinase C beta): ExTRI2; PMID 22930730
- SH2D1B (SH2 domain containing 1B): ExTRI2 (4 up, 0 down); PMID 10523827, 9000139, 21113140
- MMP1 (matrix metallopeptidase 1): ExTRI2 (3 up, 0 down); PMID 14550555
- CREB1 (cAMP responsive element binding protein 1): ExTRI2; PMID 26165403
- MYB (MYB proto-oncogene, transcription factor): ExTRI2; PMID 27594918
- POU4F1 (POU class 4 homeobox 1): ExTRI2, TRRUST; PMID 15021903, 15147979
- MMP3 (matrix metallopeptidase 3): ExTRI2; PMID 7623854
- PPP1R1B (protein phosphatase 1 regulatory inhibitor subunit 1B): ExTRI2; PMID 29731676
- MYC (MYC proto-oncogene, bHLH transcription factor): ExTRI2, NTNU Curated (7 up, 0 down); PMID 8164678, 11423975, 12527902, 10084692
- FATE1 (fetal and adult testis expressed 1): ExTRI2 (3 up, 0 down); PMID 31036566
- TH (tyrosine hydroxylase): ExTRI2; PMID 29731676
- ID2 (inhibitor of DNA binding 2): ExTRI2 (3 up, 0 down); PMID 12527902, 12447693
- APOC3 (apolipoprotein C3): ExTRI2; PMID 17108118
- VEGFA (vascular endothelial growth factor A): ExTRI2; PMID 19642105, 16720851
- ATF1 (activating transcription factor 1): ExTRI2, TRRUST; PMID 9569031, 10574952
- IGF1R (insulin like growth factor 1 receptor): ExTRI2, NTNU Curated (5 up, 0 down); PMID 11896622, 8702614, 16730884, 24863809, 31426421
- AKT1S1 (AKT1 substrate 1): ExTRI2; PMID 27186418
- CCNE1 (cyclin E1): NTNU Curated (2 up, 0 down); PMID 15818598
- PLD2 (phospholipase D2): ExTRI2, NTNU Curated (3 up, 0 down); PMID 16964281, 15919668
- PARP1 (poly(ADP-ribose) polymerase 1): ExTRI2; PMID 33006225, 11973649
- PDGFA (platelet derived growth factor subunit A): ExTRI2 (4 up, 0 down); PMID 9354795, 15389255
- AR (androgen receptor): ExTRI2; PMID 32913982
- ERBB2 (erb-b2 receptor tyrosine kinase 2): ExTRI2; PMID 11289149
- NDRG2 (NDRG family member 2): ExTRI2; PMID 18855877
- PHF19 (PHD finger protein 19): ExTRI2; PMID 29898995
- FOXM1 (forkhead box M1): ExTRI2; PMID 23365673, 23857410
- NGFR (nerve growth factor receptor): ExTRI2; PMID 18212050
- PAX7 (paired box 7): ExTRI2 (2 up, 0 down); PMID 28643791, 29985454
- AURKB (aurora kinase B): ExTRI2, NTNU Curated (3 up, 0 down); PMID 19074838, 36875767
- PLD1 (phospholipase D1): NTNU Curated; PMID 16964281
- PDGFC (platelet derived growth factor C): ExTRI2 (2 up, 0 down); PMID 12032822, 11313995, 14567998
- FXYD6 (FXYD domain containing ion transport regulator 6): ExTRI2; PMID 33406853
- GSTM4 (glutathione S-transferase mu 4): NTNU Curated; PMID 19718047
- POU5F1 (POU class 5 homeobox 1): ExTRI2, Pavlidis2021 (3 up, 0 down); PMID 15917470, 20382729
- SKP2 (S-phase kinase associated protein 2): ExTRI2; PMID 16424012
- BMP7 (bone morphogenetic protein 7): ExTRI2 (3 up, 0 down); PMID 23987512
- KIT (KIT proto-oncogene, receptor tyrosine kinase): ExTRI2 (2 up, 0 down); PMID 14760098, 18212050
- COL11A2 (collagen type XI alpha 2 chain): ExTRI2 (2 up, 0 down); PMID 12554743, 22570737
- FLI1 (Fli-1 proto-oncogene, ETS transcription factor): ExTRI2; PMID 8164678, 20648560, 34345016, 11423975
- USP1 (ubiquitin specific peptidase 1): ExTRI2 (2 up, 0 down); PMID 37478161
- BAIAP3 (BAI1 associated protein 3): ExTRI2 (3 up, 0 down); PMID 12498718, 12498708
- GLI1 (GLI family zinc finger 1): ExTRI2, NTNU Curated (3 up, 0 down); PMID 19189974, 19859563
- GNAI1 (G protein subunit alpha i1): ExTRI2; PMID 27534535
- SLC29A4 (solute carrier family 29 member 4): ExTRI2, NTNU Curated; PMID 18523561
- UPP1 (uridine phosphorylase 1): ExTRI2, NTNU Curated (3 up, 0 down); PMID 12874036, 16537893
- MTHFD1L (methylenetetrahydrofolate dehydrogenase (NADP+ dependent) 1 like): ExTRI2; PMID 29873416
- EYA3 (EYA transcriptional coactivator and phosphatase 3): ExTRI2 (2 up, 0 down); PMID 33649104, 35633536
- IGF2BP3 (insulin like growth factor 2 mRNA binding protein 3): ExTRI2; PMID 35031058
- ATM (ATM serine/threonine kinase): ExTRI2 (2 up, 0 down); PMID 37398210, 37205599
- PPP1R1A (protein phosphatase 1 regulatory inhibitor subunit 1A): ExTRI2; PMID 29059150
- PLCB2 (phospholipase C beta 2): ExTRI2; PMID 10638960
- EZH2 (enhancer of zeste 2 polycomb repressive complex 2 subunit): ExTRI2; PMID 18381423
- MIRLET7G (microRNA let-7g): ExTRI2 (2 up, 0 down); PMID 22910415
- ALK (ALK receptor tyrosine kinase): ExTRI2; PMID 36934861
- LRRC15 (leucine rich repeat containing 15): ExTRI2; PMID 12923058
- IL6 (interleukin 6): ExTRI2; PMID 29992772, 26165403
- FOS (Fos proto-oncogene, AP-1 transcription factor subunit): ExTRI2 (4 up, 0 down); PMID 17108118, 11289149, 8604338
- FGF4 (fibroblast growth factor 4): ExTRI2 (2 up, 0 down); PMID 31400091
- FEZF1 (FEZ family zinc finger 1): ExTRI2; PMID 34830820
- LAMB3 (laminin subunit beta 3): ExTRI2; PMID 15846078
- MITF (melanocyte inducing transcription factor): ExTRI2, TRRUST (3 up, 0 down); PMID 12966428, 33462743, 36275056
- MET (MET proto-oncogene, receptor tyrosine kinase): ExTRI2; PMID 36275056
- ICAM1 (intercellular adhesion molecule 1): ExTRI2; PMID 18212050
- AURKA (aurora kinase A): ExTRI2, NTNU Curated (3 up, 0 down); PMID 19074838
- MTHFD2 (methylenetetrahydrofolate dehydrogenase (NADP+ dependent) 2, methenyltetrahydrofolate cyclohydrolase): ExTRI2; PMID 29873416
- PIM3 (Pim-3 proto-oncogene, serine/threonine kinase): ExTRI2; PMID 12748291
- PLCB3 (phospholipase C beta 3): ExTRI2; PMID 10638960
- NANOG (Nanog homeobox): ExTRI2; PMID 20382729
- TNS3 (tensin 3): ExTRI2; PMID 38187702
- TERT (telomerase reverse transcriptase): ExTRI2, TRRUST (6 up, 0 down); PMID 14678994, 15500943

Repressed targets (44):
- ABL1 (ABL proto-oncogene 1, non-receptor tyrosine kinase): ExTRI2; PMID 21816343
- ANPEP (alanyl aminopeptidase, membrane): ExTRI2; PMID 18212050
- BBC3 (BCL2 binding component 3): ExTRI2 (0 up, 2 down); PMID 27547487
- BCL2 (BCL2 apoptosis regulator): ExTRI2; PMID 15021903, 27594918
- BCL2L1 (BCL2 like 1): ExTRI2; PMID 12432261
- BCL6 (BCL6 transcription repressor): ExTRI2; PMID 37097293
- CCN2 (cellular communication network factor 2): ExTRI2; PMID 24185621
- CCND1 (cyclin D1): ExTRI2, NTNU Curated (2 up, 2 down); PMID 18413612, 30131386, 12527902, 18677114, 18347058
- CDKN1A (cyclin dependent kinase inhibitor 1A): ExTRI2, NTNU Curated (0 up, 10 down); PMID 12560328, 18757425, 20153576, 15849726, 17786311, 15021903
- CDKN1B (cyclin dependent kinase inhibitor 1B): ExTRI2 (0 up, 2 down); PMID 17786311, 14871979
- CDKN1C (cyclin dependent kinase inhibitor 1C): ExTRI2, NTNU Curated (0 up, 6 down); PMID 11423975, 20933505
- CDKN2A (cyclin dependent kinase inhibitor 2A): ExTRI2; PMID 21030557
- CFL1 (cofilin 1): ExTRI2 (1 up, 2 down); PMID 23831569
- COL4A1 (collagen type IV alpha 1 chain): ExTRI2; PMID 24185621
- CSF2 (colony stimulating factor 2): ExTRI2; PMID 31969387
- DCTN6 (dynactin subunit 6): ExTRI2 (0 up, 4 down); PMID 14871979, 17786311
- DKK1 (dickkopf Wnt signaling pathway inhibitor 1): ExTRI2, NTNU Curated (0 up, 3 down); PMID 20933505, 19247449
- DROSHA (drosha ribonuclease III): ExTRI2 (1 up, 2 down); PMID 24185621, 22910415, 30053258
- EGR2 (early growth response 2): ExTRI2, TRRUST (1 up, 1 down); PMID 22327514, 26214589, 35565457, 36171207, 27314638
- ERBB4 (erb-b2 receptor tyrosine kinase 4): ExTRI2; PMID 28542597
- FBXW7 (F-box and WD repeat domain containing 7): ExTRI2; PMID 25918410
- FOXO1 (forkhead box O1): ExTRI2; PMID 20933505
- IGFBP3 (insulin like growth factor binding protein 3): ExTRI2, NTNU Curated; PMID 15282325, 23185447
- MAPK1 (mitogen-activated protein kinase 1): ExTRI2; PMID 31969387
- MDM2 (MDM2 proto-oncogene): ExTRI2 (0 up, 3 down); PMID 20153576
- MIR125A (microRNA 125a): ExTRI2; PMID 26129673
- MIR145 (microRNA 145): ExTRI2 (0 up, 3 down); PMID 20382729, 33393324, 21853155
- MIR193B (microRNA 193b): ExTRI2; PMID 28542597
- MME (membrane metalloendopeptidase): ExTRI2; PMID 18212050
- MUL1 (mitochondrial E3 ubiquitin protein ligase 1): ExTRI2; PMID 25918410
- NKX2-2 (NK2 homeobox 2): ExTRI2 (1 up, 1 down); PMID 22446943, 25948942, 30683671, 36171207, 26847175
- PHLDA1 (pleckstrin homology like domain family A member 1): TRRUST; PMID 22323082
- PMAIP1 (phorbol-12-myristate-13-acetate-induced protein 1): ExTRI2 (0 up, 2 down); PMID 27547487
- PPARG (peroxisome proliferator activated receptor gamma): ExTRI2, NTNU Curated (5 up, 1 down); PMID 18855877
- PPARGC1A (PPARG coactivator 1 alpha): ExTRI2 (1 up, 1 down); PMID 25918410
- SH3RF1 (SH3 domain containing ring finger 1): ExTRI2, NTNU Curated (0 up, 3 down); PMID 12527906
- SNAP25 (synaptosome associated protein 25): ExTRI2; PMID 15021903
- SOX2 (SRY-box transcription factor 2): ExTRI2 (1 up, 1 down); PMID 20382729
- SPARC (secreted protein acidic and cysteine rich): ExTRI2; PMID 34974029
- TGFBR2 (transforming growth factor beta receptor 2): ExTRI2, TRRUST (0 up, 3 down); PMID 10508522, 12527902, 23185447, 14681687, 36171207
- TNC (tenascin C): ExTRI2, NTNU Curated (4 up, 1 down); PMID 12557222, 27364557
- TP53 (tumor protein p53): ExTRI2 (0 up, 3 down); PMID 22266186, 27547487, 20153576
- UVRAG (UV radiation resistance associated): ExTRI2 (1 up, 1 down); PMID 25946189, 26129673
- YAP1 (Yes1 associated transcriptional regulator): ExTRI2; PMID 38017132

Targets with no sign in the literature, given a positive sign by the database's default rules (44):
- ANO1 (anoctamin 1): ExTRI2; PMID 26135531
- FGFR4 (fibroblast growth factor receptor 4): ExTRI2; PMID 32703985
- INS (insulin): ExTRI2; PMID 23911422
- MAPK14 (mitogen-activated protein kinase 14): ExTRI2; PMID 17700534
- BMP4 (bone morphogenetic protein 4): ExTRI2; PMID 25407167
- IGF1 (insulin like growth factor 1): ExTRI2; PMID 8702614
- GLG1 (golgi glycoprotein 1): ExTRI2; PMID 29416716
- BMP2 (bone morphogenetic protein 2): ExTRI2; PMID 25407167
- IGF2 (insulin like growth factor 2): ExTRI2; PMID 32703985
- CALCB (calcitonin related polypeptide beta): ExTRI2; PMID 30741933
- SOX9 (SRY-box transcription factor 9): ExTRI2; PMID 31567275
- BLK (BLK proto-oncogene, Src family tyrosine kinase): ExTRI2; PMID 38177125
- KCNN2 (potassium calcium-activated channel subfamily N member 2): ExTRI2; PMID 23185447
- ARID1A (AT-rich interaction domain 1A): ExTRI2; PMID 37986228
- CCK (cholecystokinin): TRRUST; PMID 17438102
- PRG4 (proteoglycan 4): ExTRI2; PMID 28192118
- FOXP1 (forkhead box P1): ExTRI2; PMID 35253879
- BCL11B (BCL11 transcription factor B): ExTRI2; PMID 29416716
- SIK1 (salt inducible kinase 1): ExTRI2; PMID 35443736
- CYP4F22 (cytochrome P450 family 4 subfamily F member 22): ExTRI2; PMID 30093970
- LDOC1 (LDOC1 regulator of NFKB signaling): ExTRI2; PMID 23185447
- SLTM (SAFB like transcription modulator): ExTRI2; PMID 34885165
- MAP4K2 (mitogen-activated protein kinase kinase kinase kinase 2): ExTRI2; PMID 21816343
- CSF1R (colony stimulating factor 1 receptor): ExTRI2; PMID 18453593
- NFATC2 (nuclear factor of activated T cells 2): ExTRI2; PMID 31049020
- SPP1 (secreted phosphoprotein 1): ExTRI2; PMID 22570737
- ETS1 (ETS proto-oncogene 1, transcription factor): ExTRI2; PMID 11973649
- DDIT3 (DNA damage inducible transcript 3): ExTRI2; PMID 17647282
- ATP1A1 (ATPase Na+/K+ transporting subunit alpha 1): ExTRI2; PMID 29416716
- ZMIZ1 (zinc finger MIZ-type containing 1): ExTRI2; PMID 34084162
- TEC (tec protein tyrosine kinase): ExTRI2; PMID 8634690
- ELF4 (E74 like ETS transcription factor 4): ExTRI2; PMID 34084162
- RUNX3 (RUNX family transcription factor 3): ExTRI2; PMID 34084162
- MYBL2 (MYB proto-oncogene like 2): ExTRI2; PMID 31511524
- REST (RE1 silencing transcription factor): ExTRI2; PMID 32486064
- CHEK2 (checkpoint kinase 2): ExTRI2; PMID 21816343, 35732801
- CAV1 (caveolin 1): ExTRI2; PMID 23185447
- CCDC6 (coiled-coil domain containing 6): ExTRI2; PMID 25751255
- ECRG4 (ECRG4 augurin precursor): ExTRI2; PMID 23185447
- RHBDD3 (rhomboid domain containing 3): ExTRI2; PMID 19212622
- TAF15 (TATA-box binding protein associated factor 15): ExTRI2; PMID 30150451
- CREB3L3 (cAMP responsive element binding protein 3 like 3): ExTRI2; PMID 28569045
- NR0B1 (nuclear receptor subfamily 0 group B member 1): ExTRI2, TRRUST; PMID 18591936, 23185447, 20827386
- RBM11 (RNA binding motif protein 11): ExTRI2; PMID 30093970
